HIC1 (Homo sapiens): relations recorded in PhosphoSitePlus

HIC1 has its phosphorylation controlled by ATM [PMID 33756345].